A KEGG ortholog group

[Functional classification]
* KEGG Orthology (KO) > Brite Hierarchies > Protein families: genetic information processing > DNA repair and recombination proteins
* DNA repair and recombination proteins > Prokaryotic type > DSBR (double strand breaks repair) > HR (homologous recombination) > Archaeal homologous recombinant proteins

Name of this ortholog: DNA repair protein RadA
KEGG ortholog K04483
Symbol: radA

[Cross-references]
* COG: COG0468

[References]
* Woods WG and Dyall-Smith ML. Construction and analysis of a recombination-deficient (radA) mutant of Haloferax volcanii. Mol Microbiol 23:791-7 (1997) PMID:9157249
